# N-formyl-L-methionylaminoacyl-tRNA amidohydrolase
KEGG reaction R04268

Equation
N-Formyl-L-methionylaminoacyl-tRNA + H2O <=> Formate + L-Methionylaminoacyl-tRNA

Compounds
H2O (C00001, H2O)
Formate (C00058, CH2O2)
L-Methionylaminoacyl-tRNA (C03617, C17H28N2O12PSR3(C5H8O6PR)n)
N-Formyl-L-methionylaminoacyl-tRNA (C04258, C18H28N2O13PSR3(C5H8O6PR)n)

Substrate-product pairs
L-Methionylaminoacyl-tRNA / N-Formyl-L-methionylaminoacyl-tRNA (RC00165)
Formate / N-Formyl-L-methionylaminoacyl-tRNA (RC00323)

Enzymes
peptide deformylase (EC 3.5.1.88)
